(22R, 25R)-20alpha-spirost-5-en-3beta-yl hexanoate
Homo sapiens, Comparative Toxicogenomics Database, MeSH C514145

(22R, 25R)-20alpha-spirost-5-en-3beta-yl hexanoate results in decreased uptake of protein alternative form:
- APP (PMID 16787656)

Effects on cell and tissue processes:
- (22R, 25R)-20alpha-spirost-5-en-3beta-yl hexanoate inhibits the reaction [Carbonyl Cyanide p-Trifluoromethoxyphenylhydrazone results in decreased aerobic respiration], in Cell Line, Tumor, Mitochondria (PMID 16787656)
- (22R, 25R)-20alpha-spirost-5-en-3beta-yl hexanoate inhibits the reaction [[oxophenylarsine results in decreased activity of SLC25A5 protein] which results in increased cell death], in Cell Line, Tumor (PMID 16787656)
- (22R, 25R)-20alpha-spirost-5-en-3beta-yl hexanoate inhibits the reaction [Potassium Cyanide results in decreased mitochondrial cytochrome c oxidase assembly], in Cell Line, Tumor, Mitochondria (PMID 16787656)
